Relations of Homo sapiens LRSAM1 in Comparative Toxicogenomics Database, through Pathway Commons
Gene-to-gene relations here were derived automatically, often by joining two papers through a shared chemical. They need not mean that one gene acts on the other.

LRSAM1 has its expression controlled by INS [PMID 28628672].
LRSAM1 has its state changed by OGA.
LRSAM1 is affected by (-)-epigallocatechin 3-gallate [PMID 22079256]; 2-methylcholine [PMID 21179406]; 3-isobutyl-1-methyl-7H-xanthine [PMID 28628672]; Aflatoxin B2 alpha [PMID 30157460]; Lactic Acid [PMID 30851411]; N(alpha)-methyl-L-tryptophan [PMID 31054353]; benzo[a]pyrene [PMID 30157460]; bisphenol A [PMID 33376534]; bisphenol F [PMID 28628672]; cadmium atom [PMID 35301059]; caffeine [PMID 35688186]; dexamethasone [PMID 28628672]; disodium selenite [PMID 18175754]; enzyme inhibitor [PMID 23301498]; indometacin [PMID 28628672]; ivermectin [PMID 32959892]; lead(0) [PMID 19921347]; potassium chromate [PMID 22079256]; ribonucleotide; sunitinib [PMID 31533062].